Pathway: Carotenoid biosynthesis
Organism: Haloferax volcanii (strain ATCC 29605 / DSM 3757 / JCM 8879 / NBRC 14742 / NCIMB 2012 / VKM B-1768 / DS2) (Halobacterium volcanii)

Class: Carotenoid biosynthesis

Member: Lycopene elongase/hydratase, gene lye (HVO_2527), UniProt D4GTV9, EC 2.5.1.150
  all-trans-lycopene + dimethylallyl diphosphate + H2O = dihydroisopentenyldehydrorhodopin + diphosphate [RHEA:58188]
  isopentenyldehydrorhodopin + dimethylallyl diphosphate + H2O = dihydrobisanhydrobacterioruberin + diphosphate [RHEA:58192]
  Location: Cell membrane; Multi-pass membrane protein
  Evidence for the pathway: experimental (PMID:21840984)
